Kinetic measurements of one enzymatic reaction
Escherichia coli: penicillin amidase (EC 3.5.1.11), pac (P06875). Source: The role of hydrophobic active-site residues in substrate specificity and acyl transfer activity of penicillin acylase (PMID 11985586).
  forward direction; recombinant; pH 7, 30 °C; Km(Cephalexin) 0.0012 M, kcat/Km(Cephalexin) 4.75e+04 M^-1 s^-1, kcat 57 s^-1
  forward direction

Reaction: H2O + Cephalexin <-> 7-Desacetoxycephalosporanic acid + D-Phenylglycine (SABIO-RK)